Organism: Escherichia coli K-12 MG1655
Location: Cell inner membrane; Multi-pass membrane protein
General function: Involved in transporter activity
Specific function: Transport of uracil in the cell

Gene Ontology
Component: cell part; membrane
Function: transporter activity
Process: establishment of localization; transmembrane transport; transport

References
PMID 11258796, PMID 11206551

Protein: Uracil permease (uraA, Z3760, UniProt P0AGM8); also called Uracil transporter